Pathway: L-methionine biosynthesis via de novo pathway
Organism: Neisseria gonorrhoeae

Class: Amino-acid biosynthesis

Sub-pathway: O-succinyl-L-homoserine from L-homoserine
Step 1 of 1: Homoserine O-succinyltransferase, gene metXS, UniProt A0A0I9QGZ7, EC 2.3.1.46
  L-homoserine + succinyl-CoA = O-succinyl-L-homoserine + CoA [RHEA:22008] PMID:28581482
  Regulation: Activity increases in the presence of MetW.
  Location: Cytoplasm
  Evidence for the pathway: by sequence model
